# gonadotropin releasing hormone
Organism: Homo sapiens
Source: HGNC, functional category of intercellular communication
Parent category: receptor

Members (2):
- GNRHR, GNRHR2